Organism: Homo sapiens
Source: UniProt location, location

Members (544):
- A3GALT2, ABO, ACTL7A, ADCY3, ADRB2, AGBL4, AIMP1, AKAP9, AKR7A2, AP1AR, AP1B1, AP1G1, AP1M1, AP1M2, AP1S1, AP1S2, AP1S3, AP3B1, AP3B2, AP3M1, AP3M2, AP3S1, AP3S2, AP4B1, AP4E1, AP4M1, AP4S1, APBB2, APC2, APH1A, APOA5, AQP2, ARAP1, ARF3, ARF4, ARF5, ARF6, ARFGAP1, ARFGEF1, ARFGEF2, ARFIP1, ARFIP2, ARFRP1, ARHGEF2, ARL1, ARL17A, ARSL, ASAP1, ASAP2, ATG9A
- ATP11B, ATP2C1, ATP2C2, ATP7A, ATP7B, ATP8A1, ATP8B1, ATP8B4, ATP9A, ATP9B, AZIN2, B3GALT6, B3GAT3, B4GALNT2, B4GALNT3, B4GALNT4, B4GALT1, B4GALT2, B4GALT3, B4GALT5, B4GALT6, B4GALT7, BACE1, BACE2, BAIAP3, BECN1, BET1, BET1L, BICD1, BICD2, BIRC6, BIRC7, BMP1, BOK, BPNT2, BST2, C11orf24, C17orf75, C1orf43, CABP1, CABP2, CABP7, CACFD1, CALN1, CALU, CAMKMT, CAMSAP2, CANT1, CAPN8, CAV1
- CBL, CBLN3, CBY1, CCDC170, CCDC88B, CCDC91, CD14, CD36, CD74, CDH1, CDK5RAP2, CERT1, CHAC1, CHPF, CHPF2, CHRNA3, CHST2, CHSY1, CHSY3, CIDEB, CIMAP3, CLASP1, CLASP2, CLEC18A, CLEC18B, CLEC18C, CLIP3, CLN3, CLVS1, CLVS2, CNST, COG3, COLEC10, COQ6, CORO7, CPQ, CPTP, CRACR2A, CREB3, CSGALNACT1, CSGALNACT2, CSNK1D, CUL3, CUL7, DAOA, DBI, DDHD2, DENND4B, DIPK2A, DNAAF6
- DNM1L, DNMBP, DPY30, DUSP26, DYM, DYNC2LI1, DYNLT1, EIPR1, ELAPOR1, ERGIC2, ERGIC3, EXOC3, EXT1, EXT2, EXTL3, FAM174B, FAM20A, FAM91A1, FAT2, FBXW8, FCMR, FES, FGD5, FGFR2, FHDC1, FIBIN, FTCD, FURIN, FUT1, FUT10, FUT2, FUT3, FUT4, FUT5, FUT6, FUT7, FUT8, FUT9, FZD8, GABARAPL1, GABARAPL2, GAK, GAL3ST2, GAL3ST3, GAL3ST4, GALNT1, GALNT2, GALNT3, GANAB, GARIN1A
- GARIN1B, GARIN3, GARIN4, GARIN5A, GAS8, GASK1A, GBF1, GCC2, GDI1, GDI2, GFRA1, GGA1, GGA2, GGA3, GGNBP1, GGTA1, GIMAP7, GIMAP8, GKAP1, GKN1, GNAQ, GNPTG, GOLGA1, GOLGA2, GOLGA3, GOLGA4, GOLGA8A, GOLGA8B, GOLGA8IP, GOLIM4, GOLM1, GOLPH3, GOLPH3L, GOPC, GORAB, GORASP1, GORASP2, GOSR2, GPER1, GPR107, GPR108, GRB2, GSAP, HACE1, HAS3, HERC1, HLA-DPA1, HLA-DPB1, HLA-DQA1, HLA-DQA2
- HLA-DQB1, HLA-DQB2, HLA-DRB4, HLA-DRB5, HOOK2, HOOK3, HRAS, IFT20, INPP5B, INPP5E, JAKMIP2, JAKMIP3, KBTBD8, KCNIP3, KIAA0319L, KIF20A, KLHL20, KLK11, LDLR, LFNG, LGI1, LGR5, LLGL1, LRBA, LRPAP1, LYN, LYSMD3, LZTR1, MACF1, MAP6, MAP6D1, MAPK15, MAPK8IP3, MAPRE1, MARCHF1, MCFD2, MINK1, MLANA, MMP24, MOB4, MPIG6B, MPL, MSLN, MTTP, MTUS1, MYDGF, MYO18A, MYO6, MYOC, NAGPA
- NAPG, NCS1, NDST1, NECAB3, NEDD4L, NEDD9, NLRP5, NOS3, NSFL1C, NSG1, NSG2, NUCB1, NUCB2, OBSL1, OCRL, OPTN, OSBP, OSBPL11, OSBPL9, P3H2, PACS1, PALS1, PARP12, PCSK1N, PCSK7, PCSK9, PDE4DIP, PDE9A, PDGFRA, PHETA1, PHETA2, PHTF1, PI4K2A, PI4KB, PICALM, PIK3C2A, PITPNB, PITPNM1, PKD1, PKD2, PKDCC, PKHD1, PLA2G5, PLD4, PLD6, PLEKHA3, PLEKHA8, PLEKHM3, PLK3, PLLP
- PLPP3, PMEL, PNKD, POFUT2, POSTN, PPT1, PRAME, PRCD, PREPL, PRKD1, PRKD2, PRMT5, PRNP, PROC, PRRC1, PSENEN, PSKH1, PTGDS, PTGFRN, RAB10, RAB11A, RAB11FIP3, RAB13, RAB14, RAB18, RAB1A, RAB20, RAB21, RAB29, RAB30, RAB31, RAB33B, RAB34, RAB39B, RAB3B, RAB3GAP1, RAB43, RAB7B, RAB8A, RABAC1, RABGAP1L, RAP2A, RASIP1, RELCH, RESP18, RETREG1, RHBDD2, RHOBTB3, RIPOR1, RNF115
- RNF122, RNF183, RPGR, RSAD2, RSC1A1, RUSC1, SAR1A, SAR1B, SCAMP1, SCAMP2, SCAMP5, SCFD1, SCOC, SCYL1, SCYL2, SCYL3, SEC14L1, SEC22B, SELENOM, SFTA2, SGCE, SGSM1, SH3RF1, SLC24A5, SLC30A5, SLC30A6, SLC30A7, SLC35A1, SLC35C2, SLC39A11, SLC39A7, SLC39A9, SLC9A7, SLC9A8, SNX1, SNX9, SOD3, SORL1, SORT1, SPAG17, SPATA16, SPEF2, SPG21, SPPL3, SRGN, ST3GAL1, ST3GAL2, ST3GAL3, ST3GAL4, ST6GAL1
- ST6GAL2, STK25, STK26, STMN2, STMN3, STMN4, STX11, STX6, SULF1, SULF2, SUN5, SYAP1, SYN1, SYNDIG1L, SYNRG, SYT11, TANGO2, TBC1D14, TBC1D23, TENM2, TEPSIN, TGOLN2, TICAM2, TJAP1, TLR1, TLR6, TM9SF4, TMED1, TMED10, TMED2, TMED3, TMED5, TMED7, TMED9, TMEM115, TMEM209, TMEM230, TMEM241, TMEM30A, TMEM45B, TMEM79, TOM1L1, TRAPPC1, TRAPPC10, TRAPPC11, TRAPPC2L, TRAPPC3, TRAPPC3L, TRAPPC5, TRAPPC6A
- TRAPPC6B, TRAPPC8, TRAPPC9, TRIM3, TRIM7, TRIP10, TRIP11, TRPM4, TSNAX, TTC3, TXNDC8, UBA5, UBXN2A, UBXN2B, USP6NL, UXS1, VAMP4, VAMP5, VAMP7, VCPIP1, VPS13A, VPS13B, VPS41, VPS51, VPS52, VPS53, VPS54, WDR11, WDR44, WHAMM, WIPI1, WWOX, YIPF1, YIPF2, YIPF3, YIPF4, YIPF5, YIPF7, ZDHHC1, ZDHHC14, ZDHHC21, ZDHHC23, ZFPL1, ZFYVE1

Category: Golgi apparatus